EC 2.3.1.146, pinosylvin synthase (SABIO-RK enzyme)
Other names: malonyl-CoA:cinnamoyl-CoA malonyltransferase (cyclizing); stilbene synthase; pine stilbene synthase
Class: Transferases > Acyltransferases > Acyltransferases

Reactions measured:
- 3 Malonyl-CoA + Cinnamoyl-CoA <-> 4 Coenzyme A + 4 CO2 + Pinosylvin
- 3 Malonyl-CoA + Phenylpropionyl-CoA <-> 4 Coenzyme A + 4 CO2 + Dihydropinosylvin